Possible Homo sapiens genes, matched automatically to the figure's text: MUTYH, FANCA, ACE, TES

Caption: Likely pathogenic mutations present in ER-positive/HER2-negative male breast cancers but not targeted by likely pathogenic mutations in ER-positive/HER2-negative female breast cancers from The Cancer Genome Atlas (TCGA) study were annotated using Ingenuity Pathway Analysis (IPA). The ‘DNA replication, recombination and repair’ network was significantly enriched for the 25 genes affected by likely pathogenic mutations present in ER-positive/HER2-negative male breast cancers but not in ER-positive/HER2-negative female breast cancers from TCGA (IPA score 17). Two views of the network are shown.
Paper: The Genomic Landscape of Male Breast Cancers. Salvatore Piscuoglio, et al. Clin Cancer Res. ;22(16):4045-4056. PMC4987160, Figure 4
Pathway figure: Genomic Landscape of Male Breast Cancers
